Caption: The ABA biosynthesis pathway from zeaxanthin. Synthesis of violaxanthin is catalyzed by zeaxanthin epoxidase (ZEP). A reverse reaction catalyzed by violaxanthin de-epoxidase (VDE) contributes to energy dissipation in chloroplasts under high light. The formation of cis-isomers of violaxanthin and neoxanthin remains elusive. Two proteins, ABA-DEFICIENT4 and NEOXANTHIN-DEFICIENT1, are necessary for neoxanthin synthase (NSY) activity. Recent evidence suggests that ABA4 is also involved in ABA synthesis from 9-cis-violaxanthin. Cleavage of cis-xanthophylls is catalysed by a family of 9-cis-epoxycarotenoid dioxygenases (NCED). Xanthoxin is then converted by a xanthoxin dehydrogenase (XD) into abscisic aldehyde, which is oxidized into ABA by an abscisic aldehyde oxidase (ABAO). ABAO contains a molydenum cofactor activated by a MoCo sulfurase (MOCOS). Arabidopsis mutants are indicated for each enzymatic step.
Paper: ABA Metabolism and Homeostasis in Seed Dormancy and Germination. Naoto Sano, et al. Int J Mol Sci. 2021 May;22(10):5069. PMC8151144, F1
Pathway figure: ABA Metabolism and Homeostasis in Seed Dormancy and Germination
